RHEA:39515: (2E,15Z,18Z,21Z,24Z,27Z)-triacontahexaenoyl-CoA + NADPH + H(+) = (15Z,18Z,21Z,24Z,27Z)-triacontapentaenoyl-CoA + NADP(+)

Participants:
- (2E,15Z,18Z,21Z,24Z,27Z)-triacontahexaenoyl-CoA [(2E,15Z,18Z,21Z,24Z,27Z)-triacontahexaenoyl-CoA(4−)]: CHEBI:76471; formula C51H78N7O17P3S, charge -4; SMILES CC/C=C\C/C=C\C/C=C\C/C=C\C/C=C\CCCCCCCCCCC/C=C/C(=O)SCCNC(=O)CCNC(=O)[C@H](O)C(C)(C)COP(=O)([O-])OP(=O)([O-])OC[C@H]1O[C@@H](n2cnc3c(N)ncnc32)[C@H](O)[C@@H]1OP(=O)([O-])[O-]
- NADPH [NADPH(4−)]: CHEBI:57783; formula C21H26N7O17P3, charge -4; SMILES NC(=O)C1=CN([C@@H]2O[C@H](COP(=O)([O-])OP(=O)([O-])OC[C@H]3O[C@@H](n4cnc5c(N)ncnc54)[C@H](OP(=O)([O-])[O-])[C@@H]3O)[C@@H](O)[C@H]2O)C=CC1
- H(+) [hydron]: CHEBI:15378; formula H, charge 1; SMILES [H+]
- (15Z,18Z,21Z,24Z,27Z)-triacontapentaenoyl-CoA [(15Z,18Z,21Z,24Z,27Z)-triacontapentaenoyl-CoA(4−)]: CHEBI:74247; formula C51H80N7O17P3S, charge -4; SMILES CC/C=C\C/C=C\C/C=C\C/C=C\C/C=C\CCCCCCCCCCCCCC(=O)SCCNC(=O)CCNC(=O)[C@H](O)C(C)(C)COP(=O)([O-])OP(=O)([O-])OC[C@H]1O[C@@H](n2cnc3c(N)ncnc32)[C@H](O)[C@@H]1OP(=O)([O-])[O-]
- NADP(+) [NADP(3−)]: CHEBI:58349; formula C21H25N7O17P3, charge -3; SMILES NC(=O)c1ccc[n+]([C@@H]2O[C@H](COP(=O)([O-])OP(=O)([O-])OC[C@H]3O[C@@H](n4cnc5c(N)ncnc54)[C@H](OP(=O)([O-])[O-])[C@@H]3O)[C@@H](O)[C@H]2O)c1
Reaction SMILES (left to right): CC/C=C\C/C=C\C/C=C\C/C=C\C/C=C\CCCCCCCCCCC/C=C/C(=O)SCCNC(=O)CCNC(=O)[C@H](O)C(C)(C)COP(=O)([O-])OP(=O)([O-])OC[C@H]1O[C@@H](N2C=NC3=C2N=CN=C3N)[C@H](O)[C@@H]1OP(=O)([O-])[O-].NC(=O)C1=CN([C@@H]2O[C@H](COP(=O)([O-])OP(=O)([O-])OC[C@H]3O[C@@H](N4C=NC5=C4N=CN=C5N)[C@H](OP(=O)([O-])[O-])[C@@H]3O)[C@@H](O)[C@H]2O)C=CC1.[H+]>>CC/C=C\C/C=C\C/C=C\C/C=C\C/C=C\CCCCCCCCCCCCCC(=O)SCCNC(=O)CCNC(=O)[C@H](O)C(C)(C)COP(=O)([O-])OP(=O)([O-])OC[C@H]1O[C@@H](N2C=NC3=C2N=CN=C3N)[C@H](O)[C@@H]1OP(=O)([O-])[O-].NC(=O)C1=CC=C[N+]([C@@H]2O[C@H](COP(=O)([O-])OP(=O)([O-])OC[C@H]3O[C@@H](N4C=NC5=C4N=CN=C5N)[C@H](OP(=O)([O-])[O-])[C@@H]3O)[C@@H](O)[C@H]2O)=C1
Status: approved, chemically balanced.
Gene Ontology function: GO:0019166 trans-2-enoyl-CoA reductase (NADPH) activity
Specific form of: a very-long-chain 2,3-saturated fatty acyl-CoA + NADP(+) = a very-long-chain (2E)-enoyl-CoA + NADPH + H(+) (RHEA:14473)

Literature: PMID:12482854
